Proposed model for the novel dual functions of toll-like receptor (TLR)-10 in regulating IFN signaling
Recognition of Double-Stranded RNA and Regulation of Interferon Pathway by Toll-Like Receptor 10. Suki Man-Yan Lee, et al. Front Immunol. 2018;9:516. PMC5865411, Figure 8

Proposed model for the novel dual functions of toll-like receptor (TLR)-10 in regulating IFN signaling. (A) Sensing of dsRNA by TLR10 in endosomes. If TLR10 forms homodimer/heterodimer or co-factors needed for signaling is not clear. (B) Activation of TLR10 recruits myeloid differentiation primary response gene 88 (MyD88), subsequently leading to decrease in interferon regulatory factor (IRF)-7 phosphorylation and suppress IFNβ expression. (C) Ligand sequestration: TLR10 competes with TLR3 for dsRNA, attenuates TLR3 mediated IFNβ expression. (D) Signaling of TLR10 negatively regulates TLR3 expression and promotes expression of negative regulator of the signaling, sterile alpha and TIR motif-containing protein 1 (SARM1) to further suppress TLR3 signaling and the subsequent IFNβ expression.

Automatic matches of the figure's words to Homo sapiens gene names (unchecked): TLR3, TLR10, SARM1, IRF7, MYD88
